TSHR inactivating mutation
KEGG variant 7253v1, Homo sapiens
Type: Loss of function
Gene: TSHR  thyrotropin receptor isoform 1 precursor

Variations:
* mutation R450H; ClinVar: 225505; dbSNP: rs189261858
* mutation I167N; ClinVar: 6434; dbSNP: rs121908862
* mutation P162A; ClinVar: 6435; dbSNP: rs121908863
* mutation R109Q; ClinVar: 6438; dbSNP: rs121908865
* mutations; OmimVar: 603372

Networks:
* TRH-TSH-TH signaling (nt06322)

Diseases:
* Congenital nongoitrous hypothyroidism (CHNG) (H00250)

References:
* Ma SG et al. The R450H mutation and D727E polymorphism of the thyrotropin receptor gene in a Chinese child with congenital hypothyroidism. J Pediatr Endocrinol Metab 23:1339-44 (2010) doi:10.1515/jpem.2010.209
* Sunthornthepvarakul T et al. Brief report: resistance to thyrotropin caused by mutations in the thyrotropin-receptor gene. N Engl J Med 332:155-60 (1995) PMID:7528344
* Clifton-Bligh RJ et al. Two novel mutations in the thyrotropin (TSH) receptor gene in a child with resistance to TSH. J Clin Endocrinol Metab 82:1094-100 (1997) PMID:9100579
* Peters C et al. DIAGNOSIS OF ENDOCRINE DISEASE: Congenital hypothyroidism: update and perspectives Eur J Endocrinol 179:R297-R317 (2018) doi:10.1530/EJE-18-0383
* Vono-Toniolo J and Kopp P. Thyroglobulin gene mutations and other genetic defects associated with congenital hypothyroidism. Arq Bras Endocrinol Metabol 48:70-82 (2004) doi:10.1590/S0004-27302004000100009
